monolignol biosynthesis

Source: MetaCyc pathway diagram

Processes:
1. coenzyme A + ATP + 4-coumarate => 4-coumaroyl-CoA + AMP + diphosphate
   catalysed by: 4-coumarate coenzyme A ligase; 4-coumarate coenzyme A ligase 1; cinnamate:CoA ligase [peroxisome]; 4-coumarate--CoA ligase 1; CouB; sinapate coenzyme A ligase / 4-coumarate coenzyme A ligase; FerA; 4-coumarate coenzyme A ligase (needs or is activated by Mg2+); 4CL3; cinnamate:CoA ligase [peroxisome] (needs or is activated by K+ [peroxisome], Mg2+ [peroxisome]); 4CL2
2. L-quinate + 4-coumaroyl-CoA => coenzyme A + trans-5-O-(4-coumaroyl)-D-quinate
   catalysed by: hydroxycinnamoyl-CoA: shikimate/quinate hydroxycinnamoyltransferase; hydroxycinnamoyl-CoA quinate hydroxycinnamoyltransferase
3. trans-5-O-(4-coumaroyl)-D-quinate + NADPH + H+ + O2 => NADP+ + H2O + trans-5-O-caffeoyl-D-quinate
   catalysed by: p-coumaroyl ester 3'-hydroxylase; 5-O-(4-coumaroyl)-D-quinate/shikimate 3'-hydroxylase; p-coumaroyl quinate/shikimate 3'-hydroxylase; C3H [endoplasmic reticulum]
4. trans-5-O-caffeoyl-D-quinate + coenzyme A => trans-caffeoyl-CoA + L-quinate
   catalysed by: hydroxycinnamoyl-CoA: shikimate/quinate hydroxycinnamoyltransferase; hydroxycinnamoyl CoA quinate transferase; CcHCT
5. 4-coumaroyl-CoA + shikimate => trans-5-O-(4-coumaroyl)shikimate + coenzyme A
   catalysed by: shikimate O-hydroxycinnamoyltransferase; CcHCT; hydroxycinnamoyl-CoA: shikimate/quinate hydroxycinnamoyltransferase; shikimate O-hydroxycinnamoyl transferase
6. NADPH + H+ + O2 + trans-5-O-(4-coumaroyl)shikimate => NADP+ + H2O + 5-O-caffeoylshikimate
   catalysed by: C3H [endoplasmic reticulum]; 5-O-(4-coumaroyl)-D-quinate/shikimate 3'-hydroxylase; p-coumaroyl ester 3'-hydroxylase
7. coenzyme A + 5-O-caffeoylshikimate => trans-caffeoyl-CoA + shikimate
   catalysed by: CcHCT; hydroxycinnamoyl-CoA: shikimate/quinate hydroxycinnamoyltransferase
8. trans-caffeoyl-CoA + SAM => SAH + H+ + feruloyl-CoA
   catalysed by: caffeoyl-CoA 3-O methyltransferase; COMT; caffeoyl-CoA O-methyltransferase [multifunctional]; caffeoyl-CoA O-methyltransferase; phenylpropanoid/flavonoid O-methyltransferase (needs or is activated by Zn2+, Ca2+, Mg2+, Co2+) (inhibited by Cu2+); AT4G26220
9. H+ + NADPH + feruloyl-CoA => NADP+ + coenzyme A + coniferaldehyde
   catalysed by: CCR; cinnamoyl coenzyme A reductase
10. O2 + coniferaldehyde + H+ + NADPH => 5-hydroxy-coniferaldehyde + H2O + NADP+
   catalysed by: Fah1
11. 5-hydroxy-coniferaldehyde + SAM => sinapaldehyde + SAH + H+
   catalysed by: COMT
12. H+ + sinapaldehyde + NADPH => NADP+ + sinapyl alcohol
   catalysed by: sinapyl alcohol dehydrogenase; cinnamyl alcohol dehydrogenase 5
13. coniferaldehyde + H+ + NADPH => coniferyl alcohol + NADP+
   catalysed by: CAD; cinnamyl alcohol dehydrogenase 7; cinnamyl alcohol dehydrogenase 4; cinnamyl alcohol dehydrogenase 5
14. 4-coumaroyl-CoA + NADPH + H+ => 4-coumaraldehyde + coenzyme A + NADP+
   catalysed by: cinnamoyl coenzyme A reductase
15. H+ + 4-coumaraldehyde + NADPH => NADP+ + 4-coumaryl alcohol
   catalysed by: cinnamyl alcohol dehydrogenase 5; cinnamyl alcohol dehydrogenase 4

Identifier: PWY-361
